ModelSEED biochemistry: compounds

N(4)-{beta-D-GlcNAc-(1->2)-[beta-D-GlcNAc-(1->4)]-alpha-D-Man-(1->3)-[alpha-D-Man-(1->6)]-beta-D-Man-(1->4)-beta-D-GlcNAc-(1->4)-[alpha-D-Fuc-(1->6)]-beta-D-GlcNAc}-asparaginyl-[protein] (cpd43216): reaction: UDP-N-acetylglucosamine + N(4)-{beta-D-GlcNAc-(1->2)-alpha-D-Man-(1->3)-[alpha-D-Man-(1->6)]-beta-D-Man-(1->4)-beta-D-GlcNAc-(1->4)-[alpha-D-Fuc-(1->6)]-beta-D-GlcNAc}-asparaginyl-[protein] <=> UDP + H+ + N(4)-{beta-D-GlcNAc-(1->2)-[beta-D-GlcNAc-(1->4)]-alpha-D-Man-(1->3)-[alpha-D-Man-(1->6)]-beta-D-Man-(1->4)-beta-D-GlcNAc-(1->4)-[alpha-D-Fuc-(1->6)]-beta-D-GlcNAc}-asparaginyl-[protein] (rxn56750)
N(4)-{beta-D-Gal-(1->4)-beta-D-GlcNAc-(1->2)-alpha-D-Man-(1->3)-[beta-D-GlcNAc-(1->2)-alpha-D-Man-(1->6)]-beta-D-Man-(1->4)-beta-D-GlcNAc-(1->4)-beta-D-GlcNAc}-asparaginyl-[protein] (cpd43217): reaction: UDP-N-acetylglucosamine + N(4)-{beta-D-Gal-(1->4)-beta-D-GlcNAc-(1->2)-alpha-D-Man-(1->3)-[beta-D-GlcNAc-(1->2)-alpha-D-Man-(1->6)]-beta-D-Man-(1->4)-beta-D-GlcNAc-(1->4)-beta-D-GlcNAc}-asparaginyl-[protein] <=> UDP + H+ + N(4)-{beta-D-Gal-(1->4)-beta-D-GlcNAc-(1->2)-[beta-D-GlcNAc-(1->4)]-alpha-D-Man-(1->3)-[beta-D-GlcNAc-(1->2)-alpha-D-Man-(1->6)]-beta-D-Man-(1->4)-beta-D-GlcNAc-(1->4)-beta-D-GlcNAc}-L-asparaginyl-[protein] (rxn56751)
N(4)-{beta-D-Gal-(1->4)-beta-D-GlcNAc-(1->2)-[beta-D-GlcNAc-(1->4)]-alpha-D-Man-(1->3)-[beta-D-GlcNAc-(1->2)-alpha-D-Man-(1->6)]-beta-D-Man-(1->4)-beta-D-GlcNAc-(1->4)-beta-D-GlcNAc}-L-asparaginyl-[protein] (cpd43218): reaction: UDP-N-acetylglucosamine + N(4)-{beta-D-Gal-(1->4)-beta-D-GlcNAc-(1->2)-alpha-D-Man-(1->3)-[beta-D-GlcNAc-(1->2)-alpha-D-Man-(1->6)]-beta-D-Man-(1->4)-beta-D-GlcNAc-(1->4)-beta-D-GlcNAc}-asparaginyl-[protein] <=> UDP + H+ + N(4)-{beta-D-Gal-(1->4)-beta-D-GlcNAc-(1->2)-[beta-D-GlcNAc-(1->4)]-alpha-D-Man-(1->3)-[beta-D-GlcNAc-(1->2)-alpha-D-Man-(1->6)]-beta-D-Man-(1->4)-beta-D-GlcNAc-(1->4)-beta-D-GlcNAc}-L-asparaginyl-[protein] (rxn56751)
N(4)-{beta-D-GlcNAc-(1->2)-alpha-D-Man-(1->3)-[alpha-D-Man-(1->3)-{alpha-D-Man-(1->6)}-alpha-D-Man-(1->6)]-beta-D-Man-(1->4)-beta-D-GlcNAc-(1->4)-beta-D-GlcNAc}-asparaginyl-[protein] (cpd43219): reaction: UDP-N-acetylglucosamine + N(4)-{beta-D-GlcNAc-(1->2)-alpha-D-Man-(1->3)-[alpha-D-Man-(1->3)-{alpha-D-Man-(1->6)}-alpha-D-Man-(1->6)]-beta-D-Man-(1->4)-beta-D-GlcNAc-(1->4)-beta-D-GlcNAc}-asparaginyl-[protein] <=> UDP + H+ + N(4)-{beta-D-GlcNAc-(1->2)-[beta-D-GlcNAc-(1->4)]-alpha-D-Man-(1->3)-[alpha-D-Man-(1->3)-{alpha-D-Man-(1->6)}-alpha-D-Man-(1->6)]-beta-D-Man-(1->4)-beta-D-GlcNAc-(1->4)-beta-D-GlcNAc}-asparaginyl-[protein] (rxn56752)
N(4)-{beta-D-GlcNAc-(1->2)-[beta-D-GlcNAc-(1->4)]-alpha-D-Man-(1->3)-[alpha-D-Man-(1->3)-{alpha-D-Man-(1->6)}-alpha-D-Man-(1->6)]-beta-D-Man-(1->4)-beta-D-GlcNAc-(1->4)-beta-D-GlcNAc}-asparaginyl-[protein] (cpd43220): reaction: UDP-N-acetylglucosamine + N(4)-{beta-D-GlcNAc-(1->2)-alpha-D-Man-(1->3)-[alpha-D-Man-(1->3)-{alpha-D-Man-(1->6)}-alpha-D-Man-(1->6)]-beta-D-Man-(1->4)-beta-D-GlcNAc-(1->4)-beta-D-GlcNAc}-asparaginyl-[protein] <=> UDP + H+ + N(4)-{beta-D-GlcNAc-(1->2)-[beta-D-GlcNAc-(1->4)]-alpha-D-Man-(1->3)-[alpha-D-Man-(1->3)-{alpha-D-Man-(1->6)}-alpha-D-Man-(1->6)]-beta-D-Man-(1->4)-beta-D-GlcNAc-(1->4)-beta-D-GlcNAc}-asparaginyl-[protein] (rxn56752)
N(4)-{beta-D-GlcNAc-(1->2)-alpha-D-Man-(1->3)-beta-D-Man-(1->4)-beta-D-GlcNAc-(1->4)-beta-D-GlcNAc}-asparaginyl-[protein] (cpd43221): reaction: UDP-N-acetylglucosamine + N(4)-{beta-D-GlcNAc-(1->2)-alpha-D-Man-(1->3)-beta-D-Man-(1->4)-beta-D-GlcNAc-(1->4)-beta-D-GlcNAc}-asparaginyl-[protein] <=> UDP + H+ + N(4)-{beta-D-GlcNAc-(1->2)-[beta-D-GlcNAc-(1->4)]-alpha-D-Man-(1->3)-beta-D-Man-(1->4)-beta-D-GlcNAc-(1->4)-beta-D-GlcNAc}-asparaginyl-[protein] (rxn56753)
N(4)-{beta-D-GlcNAc-(1->2)-[beta-D-GlcNAc-(1->4)]-alpha-D-Man-(1->3)-beta-D-Man-(1->4)-beta-D-GlcNAc-(1->4)-beta-D-GlcNAc}-asparaginyl-[protein] (cpd43222): reaction: UDP-N-acetylglucosamine + N(4)-{beta-D-GlcNAc-(1->2)-alpha-D-Man-(1->3)-beta-D-Man-(1->4)-beta-D-GlcNAc-(1->4)-beta-D-GlcNAc}-asparaginyl-[protein] <=> UDP + H+ + N(4)-{beta-D-GlcNAc-(1->2)-[beta-D-GlcNAc-(1->4)]-alpha-D-Man-(1->3)-beta-D-Man-(1->4)-beta-D-GlcNAc-(1->4)-beta-D-GlcNAc}-asparaginyl-[protein] (rxn56753)
D-phenylalanyl-tRNA(Phe) (cpd43223): reaction: H2O + D-phenylalanyl-tRNA(Phe) <=> H+ + D-Phenylalanine + tRNA(Phe) (rxn56785)
a uridine in 12S rRNA (cpd43226): reaction: S-Adenosyl-L-methionine + a uridine in 12S rRNA <=> S-Adenosyl-homocysteine + H+ + a 5-methyluridine in 12S rRNA (rxn56801)
a 5-methyluridine in 12S rRNA (cpd43227): reaction: S-Adenosyl-L-methionine + a uridine in 12S rRNA <=> S-Adenosyl-homocysteine + H+ + a 5-methyluridine in 12S rRNA (rxn56801)
a 5-methyluridine in mRNA (cpd43228): reaction: S-Adenosyl-L-methionine + a uridine in mRNA <=> S-Adenosyl-homocysteine + H+ + a 5-methyluridine in mRNA (rxn56802)
a 5-methyluridine in RNA (cpd43229): reaction: S-Adenosyl-L-methionine + a uridine in RNA <=> S-Adenosyl-homocysteine + H+ + a 5-methyluridine in RNA (rxn56803)
N(6)-methyl,N(6)-L-threonylcarbamoyladenosine(37) in tRNA (cpd43230): reaction: S-Adenosyl-L-methionine + N(6)-L-threonylcarbamoyladenosine(37) in tRNA <=> S-Adenosyl-homocysteine + H+ + N(6)-methyl,N(6)-L-threonylcarbamoyladenosine(37) in tRNA (rxn56837)
an N(3)-methyl-2'-deoxycytidine in single-stranded DNA (cpd43231): reaction: O2 + 2-Oxoglutarate + an N(3)-methyl-2'-deoxycytidine in single-stranded DNA <=> CO2 + Succinate + Formaldehyde + H+ + a 2'-deoxycytidine in single-stranded DNA (rxn56919)
an N(1)-methyl-2'-deoxyadenosine in single-stranded DNA (cpd43232): reaction: O2 + 2-Oxoglutarate + an N(1)-methyl-2'-deoxyadenosine in single-stranded DNA <=> CO2 + Succinate + Formaldehyde + H+ + a 2'-deoxyadenosine in single-stranded DNA (rxn56922)
an N(1)-ethyl-2'-deoxyadenosine in single-stranded DNA (cpd43235): reaction: O2 + 2-Oxoglutarate + an N(1)-ethyl-2'-deoxyadenosine in single-stranded DNA <=> CO2 + Succinate + H+ + Acetaldehyde + a 2'-deoxyadenosine in single-stranded DNA (rxn56923)
a 1,N(6)-etheno-2'-deoxyadenosine in double-stranded DNA (cpd43236): reaction: H2O + O2 + 2-Oxoglutarate + a 1,N(6)-etheno-2'-deoxyadenosine in double-stranded DNA <=> CO2 + Succinate + Glyoxal + a 2'-deoxyadenosine in double-stranded DNA (rxn56925)
a 1,N(6)-etheno-2'-deoxyadenosine in single-stranded DNA (cpd43237): reaction: H2O + O2 + 2-Oxoglutarate + a 1,N(6)-etheno-2'-deoxyadenosine in single-stranded DNA <=> CO2 + Succinate + Glyoxal + a 2'-deoxyadenosine in single-stranded DNA (rxn56924)
a 3,N(4)-etheno-2'-deoxycytidine in double-stranded DNA (cpd43238): reaction: H2O + O2 + 2-Oxoglutarate + a 3,N(4)-etheno-2'-deoxycytidine in double-stranded DNA <=> CO2 + Succinate + Glyoxal + a 2'-deoxycytidine in double-stranded DNA (rxn56926)
a 3,N(4)-etheno-2'-deoxycytidine in single-stranded DNA (cpd43239): reaction: H2O + O2 + 2-Oxoglutarate + a 3,N(4)-etheno-2'-deoxycytidine in single-stranded DNA <=> CO2 + Succinate + Glyoxal + a 2'-deoxycytidine in single-stranded DNA (rxn56927)
a 1,N(2)-etheno-2'-deoxyguanosine in double-stranded DNA (cpd43240): reaction: H2O + O2 + 2-Oxoglutarate + a 1,N(2)-etheno-2'-deoxyguanosine in double-stranded DNA <=> CO2 + Succinate + Glyoxal + a 2'-deoxyguanosine in double-stranded DNA (rxn56931)
a 1,N(2)-etheno-2'-deoxyguanosine in single-stranded DNA (cpd43241): reaction: H2O + O2 + 2-Oxoglutarate + a 1,N(2)-etheno-2'-deoxyguanosine in single-stranded DNA <=> CO2 + Succinate + Glyoxal + a 2'-deoxyguanosine in single-stranded DNA (rxn56930)
a 2'-deoxyguanosine in double-stranded DNA (cpd43242): reaction: H2O + O2 + 2-Oxoglutarate + a 1,N(2)-etheno-2'-deoxyguanosine in double-stranded DNA <=> CO2 + Succinate + Glyoxal + a 2'-deoxyguanosine in double-stranded DNA (rxn56931)
a 2'-deoxyguanosine in single-stranded DNA (cpd43243): reaction: H2O + O2 + 2-Oxoglutarate + a 1,N(2)-etheno-2'-deoxyguanosine in single-stranded DNA <=> CO2 + Succinate + Glyoxal + a 2'-deoxyguanosine in single-stranded DNA (rxn56930)
3-O-(beta-D-Gal-(1->4)-beta-D-GlcNAc-(1->3)-alpha-L-Fuc)-L-seryl-[EGF-like domain protein] (cpd43248): reaction: UDP-D-galactopyranose + 3-O-(N-acetyl-beta-D-glucosaminyl-(1->3)-alpha-L-fucosyl)-L-seryl-[EGF-like domain protein] <=> UDP + H+ + 3-O-(beta-D-Gal-(1->4)-beta-D-GlcNAc-(1->3)-alpha-L-Fuc)-L-seryl-[EGF-like domain protein] (rxn56938)
3-O-(beta-D-Gal-(1->4)-beta-D-GlcNAc-(1->3)-alpha-L-Fuc)-L-threonyl-[EGF-like domain protein] (cpd43251): reaction: UDP-D-galactopyranose + 3-O-(N-acetyl-beta-D-glucosaminyl-(1->3)-alpha-L-fucosyl)-L-threonyl-[EGF-like domain protein] <=> UDP + H+ + 3-O-(beta-D-Gal-(1->4)-beta-D-GlcNAc-(1->3)-alpha-L-Fuc)-L-threonyl-[EGF-like domain protein] (rxn56946)
L-threonyl-[EGF-like domain protein] (cpd43252): reaction: GDP-beta-L-fucose + L-threonyl-[EGF-like domain protein] <=> GDP + H+ + 3-O-(alpha-L-fucosyl)-L-threonyl-[EGF-like domain protein] (rxn56943)
3-O-(beta-D-glucosyl-(1->3)-alpha-L-fucosyl)-L-seryl-[protein] (cpd43253): reaction: UDP-glucose + 3-O-(alpha-L-fucosyl)-L-seryl-[protein] <=> UDP + H+ + 3-O-(beta-D-glucosyl-(1->3)-alpha-L-fucosyl)-L-seryl-[protein] (rxn56944)
3-O-(beta-D-glucosyl-(1->3)-alpha-L-fucosyl)-L-threonyl-[protein] (cpd43254): reaction: UDP-glucose + 3-O-(alpha-L-fucosyl)-L-threonyl-[protein] <=> UDP + H+ + 3-O-(beta-D-glucosyl-(1->3)-alpha-L-fucosyl)-L-threonyl-[protein] (rxn56945)
N(6)-decanoyl-L-lysyl-[protein] (cpd43255): reaction: H2O + NAD + N(6)-decanoyl-L-lysyl-[protein] <=> Nicotinamide + 2''-O-decanoyl-ADP-D-ribose + L-lysyl-[protein] (rxn56963)
N(6)-dodecanoyl-L-lysyl-[protein] (cpd43256): reaction: H2O + NAD + N(6)-dodecanoyl-L-lysyl-[protein] <=> Nicotinamide + 2''-O-dodecanoyl-ADP-D-ribose + L-lysyl-[protein] (rxn56962)
N(6)-octadecanoyl-L-lysyl-/S-(2E,6E,10E)-geranylgeranyl-L-cysteinyl-[protein] (cpd43257): reaction: strcoa + L-lysyl-/S-(2E,6E,10E)-geranylgeranyl-L-cysteinyl-[protein] <=> CoA + H+ + N(6)-octadecanoyl-L-lysyl-/S-(2E,6E,10E)-geranylgeranyl-L-cysteinyl-[protein] (rxn54727)
N(6)-hexanoyl-L-lysyl-[protein] (cpd43259): reaction: H2O + NAD + N(6)-hexanoyl-L-lysyl-[protein] <=> Nicotinamide + 2''-O-hexanoyl-ADP-D-ribose + L-lysyl-[protein] (rxn56965)
N(6)-[(9Z)-hexadecenoyl]-L-lysyl-[protein] (cpd43260): reaction: (9Z)-hexadecenoyl-[ACP] + L-lysyl-[protein] <=> H+ + ACP + N(6)-[(9Z)-hexadecenoyl]-L-lysyl-[protein] (rxn56967)
N(6)-(fatty acyl)-L-lysyl-[protein] (cpd43261): reaction: Long-Chain-Acyl-ACPs + L-lysyl-[protein] <=> H+ + ACP + N(6)-(fatty acyl)-L-lysyl-[protein] (rxn56971)
N-terminal glycyl-L-lysyl-[protein] (cpd43262): reaction: Myristoyl-CoA + N-terminal glycyl-L-lysyl-[protein] <=> CoA + H+ + N-terminal glycyl-(N(6)-tetradecanoyl)-L-lysyl-[protein] (rxn56972)
N-terminal glycyl-(N(6)-tetradecanoyl)-L-lysyl-[protein] (cpd43263): reaction: Myristoyl-CoA + N-terminal glycyl-L-lysyl-[protein] <=> CoA + H+ + N-terminal glycyl-(N(6)-tetradecanoyl)-L-lysyl-[protein] (rxn56972)
N(6)-hexadecanoyl-L-lysyl-/S-(2E,6E,10E)-geranylgeranyl-L-cysteinyl-[protein] (cpd43264): reaction: Palmitoyl-CoA + L-lysyl-/S-(2E,6E,10E)-geranylgeranyl-L-cysteinyl-[protein] <=> CoA + H+ + N(6)-hexadecanoyl-L-lysyl-/S-(2E,6E,10E)-geranylgeranyl-L-cysteinyl-[protein] (rxn54728)
N(6)-dodecanoyl-L-lysyl-/S-(2E,6E,10E)-geranylgeranyl-L-cysteinyl-[protein] (cpd43265): reaction: Lauroyl-CoA + L-lysyl-/S-(2E,6E,10E)-geranylgeranyl-L-cysteinyl-[protein] <=> CoA + H+ + N(6)-dodecanoyl-L-lysyl-/S-(2E,6E,10E)-geranylgeranyl-L-cysteinyl-[protein] (rxn54732)
N(6)-decanoyl-L-lysyl-/S-(2E,6E,10E)-geranylgeranyl-L-cysteinyl-[protein] (cpd43266): reaction: Decanoyl-CoA + L-lysyl-/S-(2E,6E,10E)-geranylgeranyl-L-cysteinyl-[protein] <=> CoA + H+ + N(6)-decanoyl-L-lysyl-/S-(2E,6E,10E)-geranylgeranyl-L-cysteinyl-[protein] (rxn54733)
O-4''-alpha-D-mannosylqueuosine(34) in tRNA(Asp) (cpd43267): reaction: GDP-mannose + queuosine(34) in tRNA(Asp) <=> GDP + H+ + O-4''-alpha-D-mannosylqueuosine(34) in tRNA(Asp) (rxn48792)